EC 1.5.1.1: 1-piperideine-2-carboxylate/1-pyrroline-2-carboxylate reductase [NAD(P)H] (BRENDA) (part 1 of 2)
Reaction: L-pipecolate + NAD(P)+ = 1-piperideine-2-carboxylate + NAD(P)H + H+
Class: Oxidoreductases > Acting on the CH-NH group of donors > With NAD+ or NADP+ as acceptor
Synonyms: CphpI, CRYM, CtBP, cytosolic thyroid hormone binding protein, DELTA1-piperideine-2-carboxylate reductase, DELTA1-Pyr2C reductase, DELTA1-pyrroline-2-carboxylate reductase, ketimine reductase, KR/CRYM/CTBP, L-proline:NAD(P)+ 2-oxidoreductase, lhpI, More, mu-crystallin, NAD(P)H-dependent DELTA1-pyrroline-2-carboxylate reductase, P2C reductase, P2C/Pyr2C reductase, P2C/Pyr2C/ketimine reductase, PLP-dependent amino acid gamma-substitution enzyme, PYCR2, Pyr2C reductase, Pyr2C/Pip2C reductase, pyrroline-2-carboxylate reductase, reductase, pyrroline-2-carboxylate, THBP, thyroid hormone binding protein
BRENDA pathways: proline metabolism
KEGG pathways: Arginine and proline metabolism; Lysine degradation; Tropane, piperidine and pyridine alkaloid biosynthesis
MetaCyc pathways: L-lysine degradation II (L-pipecolate pathway); L-lysine degradation V; L-proline biosynthesis IV; N-hydroxy-L-pipecolate biosynthesis; trans-3-hydroxy-L-proline degradation

Protein in Azospirillum brasilense: lhpI (V5YW53) [Watanabe 2014]
Natural substrates and products in Azospirillum brasilense: 1-piperideine-2-carboxylate + NAD(P)H + H+ <=> L-pipecolate + NAD(P)+ [Watanabe 2014]; 1-pyrroline-2-carboxylate + NAD(P)H + H+ <=> L-proline + NAD(P)+ [Watanabe 2014]; trans-3-hydroxy-L-proline is converted to proline by the purified LhpH and LhpI proteins, i.e. trans-3-hydroxy-L-proline dehydratase and DELTA1-pyrroline-2-carboxylate reductase, at pH 7.0. LhpI has dual metabolic functions as a reductase for DELTA1-pyrroline-2-carboxylate and DELTA1-piperidine-2-carboxylate [Watanabe 2014]
Substrates and products in Azospirillum brasilense: 1-pyrroline-(4R)-hydroxy-2-carboxylate + NADPH + H+ <=> (4R)-hydroxy-L-proline + NADP+ [Watanabe 2014]; cis-3-hydroxy-L-proline + NADP+ <=> ? + NADPH + H+ (low activity) [Watanabe 2014]; cis-4-hydroxy-L-proline + NADP+ <=> ? + NADPH + H+ (low activity) [Watanabe 2014]; DELTA1-piperidine-2-carboxylate + NADH + H+ <=> L-pipecolate + NAD+ [Watanabe 2014]; DELTA1-piperidine-2-carboxylate + NADPH + H+ <=> L-pipecolate + NADP+ [Watanabe 2014]; DELTA1-pyrroline-(4R)-hydroxy-2-carboxylate + NADPH + H+ <=> (4R)-hydroxy-L-proline + NADP+ [Watanabe 2014]; DELTA1-pyrroline-2-carboxylate + NADH + H+ <=> L-proline + NAD+ [Watanabe 2014]; DELTA1-pyrroline-2-carboxylate + NADPH + H+ <=> L-proline + NADP+ [Watanabe 2014]; L-pipecolate + NAD(P)+ <=> 1-piperideine-2-carboxylate + NAD(P)H + H+ [Watanabe 2014]; L-pipecolate + NAD+ <=> DELTA1-piperidine-2-carboxylate + NADH + H+ [Watanabe 2014]; L-pipecolate + NADP+ <=> DELTA1-piperidine-2-carboxylate + NADPH + H+ [Watanabe 2014]; L-proline + NAD(P)+ <=> 1-pyrroline-2-carboxylate + NAD(P)H + H+ [Watanabe 2014]; L-proline + NAD+ <=> DELTA1-pyrroline-2-carboxylate + NADH + H+ [Watanabe 2014]; L-proline + NADP+ <=> DELTA1-pyrroline-2-carboxylate + NADPH + H+ [Watanabe 2014]; no activity with trans-4-hydroxy-D-proline, D-proline, trans-3-hydroxy-L-proline, cis-4-hydroxy-D-proline, and cis-3-hydroxy-D-proline, poor activity with trans-4-hydroxy-L-proline [Watanabe 2014]; trans-4-hydroxy-L-proline + NADP+ <=> ? + NADPH + H+ (low activity) [Watanabe 2014]
Cofactors in Azospirillum brasilense: the enzyme shows dual specificity for NADPH and NADH [Watanabe 2014]; NADH [Watanabe 2014]; NADPH [Watanabe 2014]
KM in Azospirillum brasilense: 0.474 mM for 1-piperideine-2-carboxylate (purified recombinant His-tagged enzyme, with NADPH, pH 6.5, 30°C) [Watanabe 2014]; 0.474 mM for DELTA1-piperidine-2-carboxylate (pH 6.5, 30°C, coenzyme: NADPH) [Watanabe 2014]; 0.491 mM for 1-pyrroline-(4R)-hydroxy-2-carboxylate (purified recombinant His-tagged enzyme, with NADPH, pH 6.5, 30°C) [Watanabe 2014]; 0.491 mM for DELTA1-pyrroline-(4R)-hydroxy-2-carboxylate (pH 6.5, 30°C, coenzyme: NADPH) [Watanabe 2014]; 0.6 mM for 1-piperideine-2-carboxylate (purified recombinant His-tagged enzyme, with NADH, pH 6.5, 30°C) [Watanabe 2014]; 0.6 mM for DELTA1-piperidine-2-carboxylate (pH 6.5, 30°C, coenzyme: NADH) [Watanabe 2014]; 0.628 mM for 1-pyrroline-2-carboxylate (purified recombinant His-tagged enzyme, with NADPH, pH 6.5, 30°C) [Watanabe 2014]; 0.628 mM for DELTA1-pyrroline-2-carboxylate (pH 6.5, 30°C, coenzyme: NADPH) [Watanabe 2014]; 0.837 mM for 1-pyrroline-2-carboxylate (purified recombinant His-tagged enzyme, with NADH, pH 6.5, 30°C) [Watanabe 2014]; 0.837 mM for DELTA1-pyrroline-2-carboxylate (pH 6.5, 30°C, coenzyme: NADH) [Watanabe 2014]; 3.63 mM for L-proline (pH 10.5, 30°C, coenzyme: NADP+) [Watanabe 2014]; 3.99 mM for L-proline (pH 10.5, 30°C, coenzyme: NAD+) [Watanabe 2014]; 6.54 mM for L-pipecolate (pH 10.5, 30°C, coenzyme: NADP+) [Watanabe 2014]; 14.8 mM for L-pipecolate (pH 10.5, 30°C, coenzyme: NAD+) [Watanabe 2014]; 18.3 mM for L-proline (purified recombinant His-tagged enzyme, with NADP+, pH 6.5, 30°C) [Watanabe 2014]; 18.8 mM for L-proline (purified recombinant His-tagged enzyme, with NAD+, pH 6.5, 30°C) [Watanabe 2014]; 80 mM for L-pipecolate (purified recombinant His-tagged enzyme, with NADP+, pH 6.5, 30°C) [Watanabe 2014]
kcat in Azospirillum brasilense: 0.0069 s-1 for L-proline (purified recombinant His-tagged enzyme, with NAD+, pH 6.5, 30°C) [Watanabe 2014]; 0.0213 s-1 for L-pipecolate (purified recombinant His-tagged enzyme, with NADP+, pH 6.5, 30°C) [Watanabe 2014]; 1.09 s-1 for L-proline (purified recombinant His-tagged enzyme, with NADP+, pH 6.5, 30°C) [Watanabe 2014]; 2.5 s-1 for L-pipecolate (pH 10.5, 30°C, coenzyme: NADP+) [Watanabe 2014]; 3.7 s-1 for L-pipecolate (pH 10.5, 30°C, coenzyme: NAD+) [Watanabe 2014]; 3.92 s-1 for L-proline (pH 10.5, 30°C, coenzyme: NADP+) [Watanabe 2014]; 4.23 s-1 for L-proline (pH 10.5, 30°C, coenzyme: NAD+) [Watanabe 2014]; 10.35 s-1 for 1-pyrroline-(4R)-hydroxy-2-carboxylate (purified recombinant His-tagged enzyme, with NADPH, pH 6.5, 30°C) [Watanabe 2014]; 10.35 s-1 for DELTA1-pyrroline-(4R)-hydroxy-2-carboxylate (pH 6.5, 30°C, coenzyme: NADPH) [Watanabe 2014]; 161.5 s-1 for 1-piperideine-2-carboxylate (purified recombinant His-tagged enzyme, with NADH, pH 6.5, 30°C) [Watanabe 2014]; 161.5 s-1 for DELTA1-piperidine-2-carboxylate (pH 6.5, 30°C, coenzyme: NADH) [Watanabe 2014]; 165.8 s-1 for DELTA1-piperidine-2-carboxylate (pH 6.5, 30°C, coenzyme: NADPH) [Watanabe 2014]; 166 s-1 for 1-piperideine-2-carboxylate (purified recombinant His-tagged enzyme, with NADPH, pH 6.5, 30°C) [Watanabe 2014]; 523 s-1 for 1-pyrroline-2-carboxylate (purified recombinant His-tagged enzyme, with NADPH, pH 6.5, 30°C) [Watanabe 2014]; 523.3 s-1 for DELTA1-pyrroline-2-carboxylate (pH 6.5, 30°C, coenzyme: NADPH) [Watanabe 2014]; 615 s-1 for 1-pyrroline-2-carboxylate (purified recombinant His-tagged enzyme, with NADH, pH 6.5, 30°C) [Watanabe 2014]; 615 s-1 for DELTA1-pyrroline-2-carboxylate (pH 6.5, 30°C, coenzyme: NADH) [Watanabe 2014]
kcat/KM in Azospirillum brasilense: 0.00027 mM-1 s-1 for L-pipecolate (purified recombinant His-tagged enzyme, with NADP+, pH 6.5, 30°C) [Watanabe 2014]; 0.00037 mM-1 s-1 for L-proline (purified recombinant His-tagged enzyme, with NAD+, pH 6.5, 30°C) [Watanabe 2014]; 0.06 mM-1 s-1 for L-proline (purified recombinant His-tagged enzyme, with NADP+, pH 6.5, 30°C) [Watanabe 2014]; 0.25 mM-1 s-1 for L-pipecolate (pH 10.5, 30°C, coenzyme: NAD+) [Watanabe 2014]; 0.38 mM-1 s-1 for L-pipecolate (pH 10.5, 30°C, coenzyme: NADP+) [Watanabe 2014]; 1.06 mM-1 s-1 for L-proline (pH 10.5, 30°C, coenzyme: NAD+) [Watanabe 2014]; 1.08 mM-1 s-1 for L-proline (pH 10.5, 30°C, coenzyme: NADP+) [Watanabe 2014]; 21.1 mM-1 s-1 for 1-pyrroline-(4R)-hydroxy-2-carboxylate (purified recombinant His-tagged enzyme, with NADPH, pH 6.5, 30°C) [Watanabe 2014]; 21.2 mM-1 s-1 for DELTA1-pyrroline-(4R)-hydroxy-2-carboxylate (pH 6.5, 30°C, coenzyme: NADPH) [Watanabe 2014]; 269 mM-1 s-1 for 1-piperideine-2-carboxylate (purified recombinant His-tagged enzyme, with NADH, pH 6.5, 30°C) [Watanabe 2014]; 270 mM-1 s-1 for DELTA1-piperidine-2-carboxylate (pH 6.5, 30°C, coenzyme: NADH) [Watanabe 2014]; 350 mM-1 s-1 for 1-piperideine-2-carboxylate (purified recombinant His-tagged enzyme, with NADPH, pH 6.5, 30°C) [Watanabe 2014]; 351.7 mM-1 s-1 for DELTA1-piperidine-2-carboxylate (pH 6.5, 30°C, coenzyme: NADPH) [Watanabe 2014]; 735 mM-1 s-1 for 1-pyrroline-2-carboxylate (purified recombinant His-tagged enzyme, with NADH, pH 6.5, 30°C) [Watanabe 2014]; 735 mM-1 s-1 for DELTA1-pyrroline-2-carboxylate (pH 6.5, 30°C, coenzyme: NADH) [Watanabe 2014]; 833 mM-1 s-1 for 1-pyrroline-2-carboxylate (purified recombinant His-tagged enzyme, with NADPH, pH 6.5, 30°C) [Watanabe 2014]; 835 mM-1 s-1 for DELTA1-pyrroline-2-carboxylate (pH 6.5, 30°C, coenzyme: NADPH) [Watanabe 2014]
Specific activity in Azospirillum brasilense: 0.0005 µmol/min/mg (purified recombinant His-tagged enzyme, substrates L-pipecolate and NAD+, pH 6.5, 30°C) [Watanabe 2014]; 0.0044 µmol/min/mg (purified recombinant His-tagged enzyme, substrates L-pipecolate and NADP+, pH 6.5, 30°C) [Watanabe 2014]; 0.0045 µmol/min/mg (purified recombinant His-tagged enzyme, substrates L-proline and NAD+, pH 6.5, 30°C) [Watanabe 2014]; 0.63 µmol/min/mg (purified recombinant His-tagged enzyme, substrates L-proline and NADP+, pH 6.5, 30°C) [Watanabe 2014]; 2.72 µmol/min/mg (substrates: L-pipecolate, NAD+, pH 10.5, 30°C) [Watanabe 2014]; 2.92 µmol/min/mg (substrates: L-pipecolate, NADP+, pH 10.5, 30°C) [Watanabe 2014]; 5.18 µmol/min/mg (substrates: L-proline, NADP+, pH 10.5, 30°C) [Watanabe 2014]; 5.5 µmol/min/mg (substrates: L-proline, NAD+, pH 10.5, 30°C) [Watanabe 2014]; 12 µmol/min/mg (purified recombinant His-tagged enzyme, substrates 1-pyrroline-(4R)-hydroxy-2-carboxylate and NADH, pH 6.5, 30°C) [Watanabe 2014]; 12 µmol/min/mg (substrates: DELTA1-pyrroline-(4R)-hydroxy-2-carboxylate, NADPH, pH 6.5, 30°C) [Watanabe 2014]; 177 µmol/min/mg (purified recombinant His-tagged enzyme, substrates 1-piperideine-2-carboxylate and NADH, pH 6.5, 30°C) [Watanabe 2014]; 177 µmol/min/mg (substrates: DELTA1-piperidine-2-carboxylate, NADH, pH 6.5, 30°C) [Watanabe 2014]; 220 µmol/min/mg (purified recombinant His-tagged enzyme, substrates 1-piperideine-2-carboxylate and NADPH, pH 6.5, 30°C) [Watanabe 2014]; 220 µmol/min/mg (substrates: DELTA1-piperidine-2-carboxylate, NADPH, pH 6.5, 30°C) [Watanabe 2014]; 584 µmol/min/mg (purified recombinant His-tagged enzyme, substrates 1-pyrroline-2-carboxylate and NADPH, pH 6.5, 30°C) [Watanabe 2014]; 584 µmol/min/mg (substrates: DELTA1-pyrroline-2-carboxylate, NADPH, pH 6.5, 30°C) [Watanabe 2014]; 600 µmol/min/mg (purified recombinant His-tagged enzyme, substrates 1-pyrroline-2-carboxylate and NADH, pH 6.5, 30°C) [Watanabe 2014]; 600 µmol/min/mg (substrates: DELTA1-pyrroline-2-carboxylate, NADH, pH 6.5, 30°C) [Watanabe 2014]
Function in Azospirillum brasilense: evolution (enzyme Pyr2C reductase is a member of the ornithine cyclodeaminase/micro-crystallin superfamily, different from known dpkA protein, and there are several significant differences in the enzymatic properties between Azospirillum brasilense and another bacteria: substrate and coenzyme specificities, phylogenetic analysis) [Watanabe 2014]; malfunction (disruption of LhpI gene from Azospirillum brasilense leads to loss of growth on trans-3-hydroxy-L-proline (T3LHyp), D-proline and D-lysine) [Watanabe 2014]; malfunction (disruption of LhpI gene from Azospirillum brasilense leads to loss of growth on trans-3-hydroxy-L-proline, D-proline and D-lysine, indicating that this gene has dual metabolic functions as a reductase for Pyr2C and DELTA1-piperidine-2-carboxylate in these pathways, and that the T3LHyp pathway is not linked to trans-4-hydroxy-L-proline and L-proline metabolism) [Watanabe 2014]; metabolism (the enzyme is involved in the trans-3-hydroxy-L-proline pathway and the metabolic networks with D-lysine and D-proline, overview. The trans-3-hydroxy-L-proline pathway is not linked to trans-4-hydroxy-L-proline and L-proline metabolism) [Watanabe 2014]; physiological function (enzyme AbLhpI is a bifunctional NAD(P)H-dependent Delta1-pyrroline-2-carboxylate/Delta1-piperideine-2-carboxylate reductase (Pyr2C/Pip2C reductase)) [Watanabe 2014]
Expression in Azospirillum brasilense: up-regulated (trans-3-hydroxy-L-proline dehydratase and NAD(P)H-dependent DELTA1-pyrroline-2-carboxylate reductase activity is induced by trans-3-hydroxy-L-proline, D-proline, and D-lysine, but not by trans-4-hydroxy-L-proline and cis-4-hydroxy-D-proline) [Watanabe 2014]; up-regulated (induced by trans-3-hydroxy-L-proline (and D-proline and D-lysine) but not trans-4-hydroxy-L-proline) [Watanabe 2014]
Source tissue in Azospirillum brasilense: the organsim can grow on trans-3-hydroxy-L-proline and trans-4-hydroxy-L-proline as sole carbom sources, but also on D-proline and D-lysine [Watanabe 2014]
Variants in Azospirillum brasilense: generation of a lphI knockout mutant, AbLhpI-, the mutant strain is distinct from the wild-type strain in that trans-3-hydroxy-L-proline, D-proline, and D-lysine do not support growth as a sole carbon source, but there is no difference in growth on other carbon sources, including trans-4-hydroxy-L-proline, between the two strains [Watanabe 2014]
Subunits in Azospirillum brasilense: dimer (2 * 37000, SDS-PAGE) [Watanabe 2014]; dimer (2 * 33312, calculated from sequence) [Watanabe 2014]; homodimer (2 * 33313, sequence calculation, 2 * 37000, recombinant enzyme, SDS-PAGE) [Watanabe 2014]
Molecular weight in Azospirillum brasilense: 33312 Da (calculated from sequence) [Watanabe 2014]; 37000 Da (SDS-PAGE) [Watanabe 2014]; 62000 Da (recombinant enzyme, gel filtration) [Watanabe 2014]; 78000 Da (gel filtration) [Watanabe 2014]
pH optimum in Azospirillum brasilense: 6.5 (reduction reaction) [Watanabe 2014]; 10.5 (oxidation reaction) [Watanabe 2014]
Temperature optimum in Azospirillum brasilense: 30 °C (assay at) [Watanabe 2014]
Cloning in Azospirillum brasilense: gene lhpI, DNA and amino acid sequence determination and analysis, phylogenetic tree, genetic organization of genes encoding enzyme involved in the trans-3-hydroxy-L-proline pathway and networks with D-lysine and D-proline, overview. Recombinant expression of His6-tagged enzyme in Escherichia coli [Watanabe 2014]
Names used in Azospirillum brasilense: DELTA1-Pyr2C reductase [Watanabe 2014]; DELTA1-pyrroline-2-carboxylate reductase [Watanabe 2014]; lhpI [Watanabe 2014]; NAD(P)H-dependent DELTA1-pyrroline-2-carboxylate reductase [Watanabe 2014]; Pyr2C reductase [Watanabe 2014]; Pyr2C/Pip2C reductase [Watanabe 2014]

Protein in Homo sapiens: CRYM (Q14894) [Hallen 2017]
Reaction and mechanism in Homo sapiens: L-pipecolate + NAD(P)+ = 1-piperideine-2-carboxylate + NAD(P)H + H+ ((1) proposed catalytic mechanism of ketimine reductase) [Hallen 2017]; L-proline + NAD(P)+ = 1-pyrroline-2-carboxylate + NAD(P)H + H+ ((2) proposed catalytic mechanism of ketimine reductase) [Hallen 2017]
Natural substrates and products in Homo sapiens: 1-pyrroline-2-carboxylate + NADH + H+ -> L-proline + NAD+ [Hallen 2017]; 1-pyrroline-2-carboxylate + NADPH + H+ -> L-proline + NADP+ [Hallen 2017]; DELTA1-piperideine 2-carboxylate + NADH + H+ -> L-pipecolate + NAD+ [Hallen 2017]; DELTA1-piperideine 2-carboxylate + NADPH + H+ -> L-pipecolate + NADP+ [Hallen 2017]; DELTA2-thiazoline-2-carboxylate + NADPH + H+ -> ? + NADP+ [Hallen 2017]; reciprocal relationship between thyroid hormone binding and DELTA1-piperideine-2-carboxylate (P2C) binding to ketimine reductase [Hallen 2017]
Substrates and products in Homo sapiens: purified recombinant human CRYM possesses substantial KR activity. Ketimine reductase is a typical imine reductase. Substrate specificity of recombinant human ketimine reductase (KR) toward DELTA1-piperideine-2-carboxylate (P2CR) and various noncyclized imine intermediates, overview. N-methyl-L-alanine is produced when human KR is incubated in the presence of methylamine, NADPH and pyruvate. Human KR catalyzes the reductive alkylamination of phenylpyruvate and glyoxylate in the presence of methylamine. Substrate docking [Hallen 2017]
Cofactors in Homo sapiens: the enzyme uses NADH and NADPH as reductant about equally well [Hallen 2017]; NAD+ [Hallen 2017]; NADH [Hallen 2017]; NADP+ [Hallen 2017]; NADPH [Hallen 2017]; pyridoxal 5'-phosphate [Hallen 2017]
Inhibitors (-) in Homo sapiens: 4,5-dibromopyrrole-2-carboxylate [Hallen 2017]; the P2C reductase activity is potently inhibited by thyroid hormones [Hallen 2017]; picolinate [Hallen 2017]; pyrrole-2-carboxylate [Hallen 2017]
Ki in Homo sapiens: 0.0027 mM for pyrrole-2-carboxylate (pH 7.2, 37°C, recombinant enzyme) [Hallen 2017]; 0.038 mM for 4,5-dibromopyrrole-2-carboxylate (pH 7.2, 37°C, recombinant enzyme) [Hallen 2017]; 0.22 mM for picolinate (pH 7.2, 37°C, recombinant enzyme) [Hallen 2017]
Function in Homo sapiens: evolution (enzymes that reduce DELTA1-pyrroline-5-carboxylate and DELTA1-piperideine-6-carboxylate are aldimine reductases whereas enzymes that reduce DELTA1-piperideine-2-carboxylate and DELTA1-pyrroline-2-carboxylate (P2C/Pyr2C) are ketimine reductases (KRs)) [Hallen 2017]; metabolism (lysine degradation may be divided into two distinct pathways, namely (1) the pipecolate pathway which involves oxidation at the alpha-amino position followed by reduction of the product (P2C) to pipecolate by ketimine reductase (KR), and (2) the saccharopine pathway which involves oxidation at the epsilon-amino position The saccharopine pathway is predominantly mitochondrial, whereas the pipecolate pathway is predominantly cytosolic (but with a portion occurring in the peroxisomes). The DELTA1-piperideine-2-carboxylate (P2C) reductase enzyme activity is potently inhibited by thyroid hormones, thus suggesting a reciprocal relationship between enzyme catalysis and thyroid hormone bioavailability. KR is involved in a number of amino acid metabolic pathways. As DELTA1-piperideine-2-carboxylate (P2C) reductase it plays a role in the pipecolate pathway of lysine metabolism. Potent regulation of KR activity by thyroid hormones. KR is also involved in L-ornithine/L-glutamate/L-proline metabolism as well as sulfur-containing amino acid metabolism. Unique presence of the pipecolate pathway in brain. Cerebral pipecolate pathway, overview) [Hallen 2017]; physiological function (identification of ketimine reductase (KR) as mu-crystalin (CRYM)/cytosolic thyroid hormone binding protein (THBP). CRYM is a major mammalian THBP, which has the ability to strongly bind thyroid hormones in an NADPH-dependent fashion. It is also active as a DELTA1-piperideine-2-carboxylate (P2C) reductase, which catalyzes the NAD(P)H-dependent reduction of -C=N- (imine) double bonds of a number of cyclic ketimine substrates including sulfur-containing cyclic ketimines. P2C exists in equilibrium with its open-chain form under acidic conditions, but at neutral pH, P2C exists predominantly as the enzymatically favorable cyclic ketimine form (in which the ring double bond is in the C=N form). P2C can also exist as an enamine, but only at basic pH values. The enzyme activity is potently inhibited by thyroid hormones, thus suggesting a reciprocal relationship between enzyme catalysis and thyroid hormone bioavailability. KR is involved in a number of amino acid metabolic pathways. As DELTA1-piperideine-2-carboxylate (P2C) reductase it plays a role in the pipecolate pathway of lysine metabolism. Potent regulation of KR activity by thyroid hormones. KR is also involved in L-ornithine/L-glutamate/L-proline metabolism as well as sulfur-containing amino acid metabolism. Although KR is important in the formation of L-pipecolate in the brain, it is also an important source of L-proline. This proline (via proline oxidase) in turn is an important source of DELTA1-pyrroline-5-carboxylate (Pyr5C) and hence of glutamate and to a lesser extent ornithine. Ketimine reductase is involved in several diseases) [Hallen 2017]
Localisation in Homo sapiens: cytosol [Hallen 2017]; peroxisome [Hallen 2017]
Source tissue in Homo sapiens: astrocyte [Hallen 2017]; brain [Hallen 2017]; neuron [Hallen 2017]
Subunits in Homo sapiens: homodimer (2 * 33776, sequence calculation) [Hallen 2017]; each subunit contains two distinct domains linked by an alpha-helix. The first domain (a dinucleotide binding domain) binds NADPH or NADP+ and is built around a Rossmann fold-like motif. The second domain is the dimerization domain and is responsible for recognition and binding of thyroid hormones [Hallen 2017]
pH optimum in Homo sapiens: 5 [Hallen 2017]
pH range in Homo sapiens: 5-7 (50% higher reaction rate at pH 5.0 compared to pH 7.0) [Hallen 2017]
Temperature optimum in Homo sapiens: 37 °C (assay at) [Hallen 2017]
Stability in Homo sapiens: the purified recombinant enzyme is unstable even in the presence of substrates and requires factors to stabilize it, e.g. 20% glycerol and 1 mM dithiothreitol (DTT) [Hallen 2017]
Storage in Homo sapiens: stored in 20% glycerol and 1 mM dithiothreitol (DTT) at -80°C, the purified recombinant enzyme is quite stable [Hallen 2017]
Crystal structure in Homo sapiens: CRYM bound with NADPH, X-ray diffraction structure determination and analysis at 2.6 A [Hallen 2017]
Names used in Homo sapiens: CRYM [Hallen 2017]; CtBP [Hallen 2017]; cytosolic thyroid hormone binding protein [Hallen 2017]; DELTA1-piperideine-2-carboxylate reductase [Hallen 2017]; ketimine reductase [Hallen 2017]; KR/CRYM/CTBP [Hallen 2017]; see also EC 1.5.1.25 [Hallen 2017]; mu-crystallin [Hallen 2017]; P2C reductase [Hallen 2017]; PLP-dependent amino acid gamma-substitution enzyme [Hallen 2017]; PYCR2 [Hallen 2017]; Pyr2C reductase [Hallen 2017]; THBP [Hallen 2017]; thyroid hormone binding protein [Hallen 2017]

Protein in Colwellia psychrerythraea: lhpI (Q485R8) [Watanabe 2014]
Substrates and products in Colwellia psychrerythraea: (4R)-DELTA1-pyrroline-4-hydroxy-2-carboxylate + NADPH + H+ <=> (4R)-4-hydroxy-L-proline + NADP+ [Watanabe 2014]; DELTA1-piperidine-2-carboxylate + NADH + H+ <=> L-pipecolate + NAD+ [Watanabe 2014]; DELTA1-piperidine-2-carboxylate + NADPH + H+ <=> L-pipecolate + NADP+ [Watanabe 2014]; DELTA1-pyrroline-2-carboxylate + NADH + H+ <=> L-proline + NAD+ [Watanabe 2014]; DELTA1-pyrroline-2-carboxylate + NADPH + H+ <=> L-proline + NADP+ [Watanabe 2014]; L-pipecolate + NAD+ <=> DELTA1-piperidine-2-carboxylate + NADH + H+ [Watanabe 2014]; L-pipecolate + NADP+ <=> DELTA1-piperidine-2-carboxylate + NADPH + H+ [Watanabe 2014]; L-proline + NAD+ <=> DELTA1-pyrroline-2-carboxylate + NADH + H+ [Watanabe 2014]; L-proline + NADP+ <=> DELTA1-pyrroline-2-carboxylate + NADPH + H+ [Watanabe 2014]
KM in Colwellia psychrerythraea: 2.1 mM for (4R)-DELTA1-pyrroline-4-hydroxy-2-carboxylate (pH 6.5, 30°C, coenzyme: NADPH) [Watanabe 2014]; 2.79 mM for DELTA1-pyrroline-2-carboxylate (pH 6.5, 30°C, coenzyme: NADH) [Watanabe 2014]; 5.9 mM for DELTA1-pyrroline-2-carboxylate (pH 6.5, 30°C, coenzyme: NADPH) [Watanabe 2014]; 7.26 mM for DELTA1-piperidine-2-carboxylate (pH 6.5, 30°C, coenzyme: NADH) [Watanabe 2014]; 7.26 mM for DELTA1-piperidine-2-carboxylate (pH 6.5, 30°C, coenzyme: NADPH) [Watanabe 2014]; 18.3 mM for L-proline (pH 10.5, 30°C, coenzyme: NADP+) [Watanabe 2014]; 18.8 mM for L-proline (pH 10.5, 30°C, coenzyme: NAD+) [Watanabe 2014]; 80.1 mM for L-pipecolate (pH 10.5, 30°C, coenzyme: NADP+) [Watanabe 2014]
kcat in Colwellia psychrerythraea: 0.0069 s-1 for L-proline (pH 10.5, 30°C, coenzyme: NAD+) [Watanabe 2014]; 0.02 s-1 for L-pipecolate (pH 10.5, 30°C, coenzyme: NADP+) [Watanabe 2014]; 0.088 s-1 for DELTA1-piperidine-2-carboxylate (pH 6.5, 30°C, coenzyme: NADH) [Watanabe 2014]; 1.02 s-1 for (4R)-DELTA1-pyrroline-4-hydroxy-2-carboxylate (pH 6.5, 30°C, coenzyme: NADPH) [Watanabe 2014]; 1.09 s-1 for L-proline (pH 10.5, 30°C, coenzyme: NADP+) [Watanabe 2014]; 1.38 s-1 for DELTA1-piperidine-2-carboxylate (pH 6.5, 30°C, coenzyme: NADPH) [Watanabe 2014]; 10.35 s-1 for DELTA1-pyrroline-2-carboxylate (pH 6.5, 30°C, coenzyme: NADH) [Watanabe 2014]; 124.5 s-1 for DELTA1-pyrroline-2-carboxylate (pH 6.5, 30°C, coenzyme: NADPH) [Watanabe 2014]
kcat/KM in Colwellia psychrerythraea: 0.000027 mM-1 s-1 for L-pipecolate (pH 10.5, 30°C, coenzyme: NADP+) [Watanabe 2014]; 0.00037 mM-1 s-1 for L-proline (pH 10.5, 30°C, coenzyme: NAD+) [Watanabe 2014]; 0.0418 mM-1 s-1 for DELTA1-piperidine-2-carboxylate (pH 6.5, 30°C, coenzyme: NADH) [Watanabe 2014]; 0.0595 mM-1 s-1 for L-proline (pH 10.5, 30°C, coenzyme: NADP+) [Watanabe 2014]; 0.124 mM-1 s-1 for (4R)-DELTA1-pyrroline-4-hydroxy-2-carboxylate (pH 6.5, 30°C, coenzyme: NADPH) [Watanabe 2014]; 0.19 mM-1 s-1 for DELTA1-piperidine-2-carboxylate (pH 6.5, 30°C, coenzyme: NADPH) [Watanabe 2014]; 21.2 mM-1 s-1 for DELTA1-pyrroline-2-carboxylate (pH 6.5, 30°C, coenzyme: NADPH) [Watanabe 2014]; 225 mM-1 s-1 for DELTA1-pyrroline-2-carboxylate (pH 6.5, 30°C, coenzyme: NADH) [Watanabe 2014]
Specific activity in Colwellia psychrerythraea: 0.000457 µmol/min/mg (substrates: L-pipecolate, NAD+, pH 10.5, 30°C) [Watanabe 2014]; 0.00435 µmol/min/mg (substrates: L-pipecolate, NADP+, pH 10.5, 30°C) [Watanabe 2014]; 0.00451 µmol/min/mg (substrates: L-proline, NAD+, pH 10.5, 30°C) [Watanabe 2014]; 0.0464 µmol/min/mg (substrates: DELTA1-piperidine-2-carboxylate, NADH, pH 6.5, 30°C) [Watanabe 2014]; 0.174 µmol/min/mg (substrates: (4R)-DELTA1-pyrroline-4-hydroxy-2-carboxylate, NADPH, pH 6.5, 30°C) [Watanabe 2014]; 0.291 µmol/min/mg (substrates: DELTA1-piperidine-2-carboxylate, NADPH, pH 6.5, 30°C) [Watanabe 2014]; 0.63 µmol/min/mg (substrates: L-proline, NADP+, pH 10.5, 30°C) [Watanabe 2014]; 4.76 µmol/min/mg (substrates: DELTA1-pyrroline-2-carboxylate, NADH, pH 6.5, 30°C) [Watanabe 2014]; 30.2 µmol/min/mg (substrates: DELTA1-pyrroline-2-carboxylate, NADPH, pH 6.5, 30°C) [Watanabe 2014]
Subunits in Colwellia psychrerythraea: dimer (2 * 40000, SDS-PAGE) [Watanabe 2014]; dimer (2 * 36182, calculated from sequence) [Watanabe 2014]
Molecular weight in Colwellia psychrerythraea: 36182 Da (calculated from sequence) [Watanabe 2014]; 40000 Da (SDS-PAGE) [Watanabe 2014]; 81000 Da (gel filtration) [Watanabe 2014]
Names used in Colwellia psychrerythraea: CphpI [Watanabe 2014]; DELTA1-Pyr2C reductase [Watanabe 2014]; DELTA1-pyrroline-2-carboxylate reductase [Watanabe 2014]

Protein in Rattus norvegicus: studied in [Meister 1957, Hallen 2013, Hallen 2014]
Natural substrates and products in Rattus norvegicus: DELTA1-piperidine-2-carboxylate + NAD(P)H => L-pipecolic acid + NAD(P)+ [Meister 1957]; DELTA1-pyrroline-2-carboxylate + NAD(P)H => L-proline + NAD(P)+ [Meister 1957]; 1-piperideine-2-carboxylate + NAD(P)H + H+ <=> L-pipecolate + NAD(P)+ [Hallen 2013]; 1-pyrroline-2-carboxylate + NAD(P)H + H+ <=> L-proline + NAD(P)+ [Hallen 2013]; DELTA1-piperideine 2-carboxylate + NADPH + H+ -> L-pipecolate + NADP+ [Hallen 2014]
Substrates and products in Rattus norvegicus: 1-pyrroline-2-carboxylate + NADH + H+ <=> L-proline + NAD+ [Meister 1957]; the enzyme from kidney shows no activity with DELTA1-pyrroline-5-carboxylate and DELTA1-piperideine-6-carboxylate [Hallen 2013]
Cofactors in Rattus norvegicus: NADH [Meister 1957, Hallen 2013]; NADPH [Meister 1957, Hallen 2013, Hallen 2014]; NADH and NADPH are equally effective as cofactor for the enzyme purified from rat kidney [Hallen 2013]
KM in Rattus norvegicus: 0.038 mM for NADPH (+ DELTA1-pyrroline-2-carboxylate) [Meister 1957]; 0.043 mM for NADH (+ DELTA1-pyrroline-2-carboxylate) [Meister 1957]; 0.06 mM for DELTA1-piperidine-2-carboxylate (cosubstrate NADH) [Meister 1957]; 0.074 mM for NADH (+ DELTA1-piperidine-2-carboxylate) [Meister 1957]; 0.082 mM for DELTA1-pyrroline-2-carboxylate (cosubstrate NADH) [Meister 1957]; 0.12 mM for DELTA1-pyrroline-2-carboxylate (cosubstrate NADPH) [Meister 1957]
Specific activity in Rattus norvegicus: specific activities in homogenates of various organs [Meister 1957]
Function in Rattus norvegicus: physiological function (the enzymatic reduction of Pyr2C to L-proline together with DAAO may be regarded as a salvage mechanism for converting D-proline, arising from the diet or intestinal bacteria, to L-proline, the more biological useful enantiomer in mammals) [Hallen 2014]
Localisation in Rattus norvegicus: cytosol [Hallen 2013]; soluble [Hallen 2013]
Source tissue in Rattus norvegicus: brain [Meister 1957, Hallen 2014]; heart [Meister 1957]; kidney [Meister 1957, Hallen 2013, Hallen 2014]; liver [Meister 1957]; skeletal muscle [Meister 1957]; spleen [Meister 1957, Hallen 2013]; testis [Meister 1957, Hallen 2013]; brain (high enzyme activity) [Hallen 2013]; brain cortex [Hallen 2013]; cardiac muscle [Hallen 2013]
pH optimum in Rattus norvegicus: 6 (DELTA1-piperidine-2-carboxylate) [Meister 1957]; 6.8 (DELTA1-pyrroline-2-carboxylate) [Meister 1957]
Purification in Rattus norvegicus: native enzyme from kidney [Hallen 2013]; native enzyme partially [Hallen 2014]
Names used in Rattus norvegicus: ketimine reductase [Hallen 2013]; P2C reductase [Hallen 2013]; P2C/Pyr2C reductase [Hallen 2013, Hallen 2014]; P2C/Pyr2C/ketimine reductase [Hallen 2014]

Protein in Pseudomonas putida: studied in [Muramatsu 2005]
Natural substrates and products in Pseudomonas putida: involved in the catabolism of D-lysine and D-proline [Muramatsu 2005]
Substrates and products in Pseudomonas putida: DELTA1-piperidine-2-carboxylate + NAD(P)H <=> L-pipecolic acid + NAD(P)+ [Muramatsu 2005]; DELTA1-pyrroline-2-carboxylate + NAD(P)H <=> L-proline + NAD(P)+ (at 55% of the rate with DELTA1-piperidine-2-carboxylate) [Muramatsu 2005]; L-pipecolic acid + NAD(P)+ <=> DELTA1-piperidine-2-carboxylate + NAD(P)H (at 26% of the rate with L-proline) [Muramatsu 2005]; L-proline + NAD(P)+ <=> DELTA1-pyrroline-2-carboxylate + NAD(P)H + H+ [Muramatsu 2005]; reverse reactions oxidizing L-proline or L-pipecolic acid are catalyzed at much lower rates. Very poor substrates: trans-4-hydroxy-L-proline, L-thioproline [Muramatsu 2005]
Cofactors in Pseudomonas putida: NAD+ [Muramatsu 2005]; NADH (reaction with NADH is less than 1% of that with NADPH) [Muramatsu 2005]; NADP+ [Muramatsu 2005]; NADPH (reaction with NADH is less than 1% of that with NADPH) [Muramatsu 2005]
Specific activity in Pseudomonas putida: 0.33 µmol/min/mg (reduction of DELTA1-pyrroline-2-carboxylate, cosubstrate NADPH, pH 8.0, 30°C) [Muramatsu 2005]; 0.67 µmol/min/mg (reduction of DELTA1-piperidine-2-carboxylate, cosubstrate NADH, pH 8.0, 30°C) [Muramatsu 2005]; 1.4 µmol/min/mg (oxidation of L-pipecolate, cosubstrate NADP+, pH 8.0, 30°C) [Muramatsu 2005]; 5.4 µmol/min/mg (oxidation of L-proline, cosubstrate NADP+, pH 8.0, 30°C) [Muramatsu 2005]; 51 µmol/min/mg (reduction of DELTA1-pyrroline-2-carboxylate, cosubstrate NADPH, pH 8.0, 30°C) [Muramatsu 2005]; 92 µmol/min/mg (reduction of DELTA1-piperidine-2-carboxylate, cosubstrate NADPH, pH 8.0, 30°C) [Muramatsu 2005]
Variants in Pseudomonas putida: enzyme disruption mutant, strain is unable to use D-lysine or D-proline as a sole carbon source [Muramatsu 2005]

References:
[Meister 1957] Meister, A.; Radhakrishnan, A.N.; Buckley, S.D. Enzymatic synthesis of L-pipecolic acid and L-proline (1957), J. Biol. Chem., 229, 789-800.
[Muramatsu 2005] Muramatsu, H.; Mihara, H.; Kakutani, R.; Yasuda, M.; Ueda, M.; Kurihara, T.; Esaki, N. The putative malate/lactate dehydrogenase from Pseudomonas putida is an NADPH-dependent DELTA1-piperideine-2-carboxylate/DELTA1-pyrroline-2-carboxylate reductase involved in the catabolism of D-lysine and D-proline (2005), J. Biol. Chem., 280, 5329-5335.
[Hallen 2013] Hallen, A.; Jamie, J.F.; Cooper, A.J. Lysine metabolism in mammalian brain an update on the importance of recent discoveries (2013), Amino Acids, 45, 1249-1272 .
[Watanabe 2014] Watanabe, S.; Tanimoto, Y.; Yamauchi, S.; Tozawa, Y.; Sawayama, S.; Watanabe, Y. Identification and characterization of trans-3-hydroxy-l-proline dehydratase and DELTA1-pyrroline-2-carboxylate reductase involved in trans-3-hydroxy-l-proline metabolism of bacteria (2014), FEBS Open Bio, 4, 240-250 .
[Hallen 2014] Hallen, A.; Jamie, J.; Cooper, A. Imine reductases A comparison of glutamate dehydrogenase to ketimine reductases in the brain (2014), Neurochem. Res., 39, 527-541 .
[Hallen 2017] Hallen, A.; Cooper, A.J. Reciprocal control of thyroid binding and the pipecolate pathway in the brain (2017), Neurochem. Res., 42, 217-243 .